Targeted interactome of microRNAs (miRs) (miR-30c and miR-331-3p)
Serum microRNAs explain discordance of non-alcoholic fatty liver disease in monozygotic and dizygotic twins: a prospective study. Amir Zarrinpar, et al. Gut. ;65(9):1546-1554. PMC5089367, F5

Targeted interactome of microRNAs (miRs) (miR-30c and miR-331-3p). We performed an interactome analysis using targets from the KEGG (A) cancer pathway and (B) lipid/energy metabolism pathway. Yellow nodes: miRs; green nodes (hubs): targets from the lipid pathways; blue nodes: proteins interacting with the miR targets. miRs to target inhibitory connections are shown in red colour.

Text mining of the figure suggests these Homo sapiens genes: GSK3B, ABL1, CBLB, IRS2
Text mining of the figure suggests these Mus musculus genes: Gsk3b, Abl1, Cblb, Irs2
